Inhibition of the mitochondrial complex III of nigro-striatal neurons leads to parkinsonian motor deficits (part 2 of 2)

KER 910 Degeneration of dopaminergic neurons of the nigrostriatal pathway leads to Parkinsonian motor deficits Direct | Strong | The mechanistic understanding of the regulatory role of striatal DA in the extrapyramidal motor control system is well established. The loss of DA in the striatum is characteristic of all aetiologies of PD (Bernheimer et al. 1973). Characteristic motor symptoms such as bradykinesia, tremor, or rigidity are manifested when more than 80 % of striatal DA is depleted as a consequence of SNpc DA neuronal degeneration (Koller et al. 1992).
Empirical support:
Empirical support
KER 3637 Inhibition, cIII leads to mitochondria dysfunction Direct | Strong | A large body of research shows that inhibiting CIII results in mitochondrial dysfunction in a dose- and response-dependent manner (Delp et al. 2021; Delp et al. 2019; Bennekou et al.-OECD 2020).
KER 908 Mitochondrial dysfunction leads to degeneration of dopaminergic neurons of the nigrostriatal pathway Direct | Moderate to strong | Most findings on cIII inhibitors, come from in in vitro studies using cell models representative of dopaminergic neurons such as LUHMES cells (Delp 2021, Delp 2019), SH-SY5Y (Killbride et al., 2021, Bir et al., 2014, Delp 2021). Ex-vivo experiments on rat brain slices showed that Antimycin exposure selectively reduced the proportion of substantia nigra neurons and their dendrites. Neuronal death appears underestimated in glucose-containing media but markedly increases when glucose is replaced with galactose, likely due to the loss of glycolysis as a compensatory pathway.
KER 910 Degeneration of dopaminergic neurons of the nigrostriatal pathway leads to Parkinsonian motor deficits Direct | Low | Currently, no in vivo evidence links cIII inhibitors to the development of Parkinsonian motor deficits. Existing data are limited to observations in Parkinson’s disease patients carrying mutations in cIII subunits, which lead to reduced enzymatic activity (Rana et al. 2000; Lin et al. 2020; Jing et al. 2025)

Known modulating factors:
Modulating Factor (MF) | Influence or Outcome | KER(s) involved
Paraoxonase 2 | Prevents mitochondrial dysfunction | KER3637: Inhibition, Mitochondrial complex III leads to Mitochondrial dysfunction
Mitochondrial Cu superoxide dismutase | Prevents mitochondrial dysfunction | KER3637: Inhibition, Mitochondrial complex III leads to Mitochondrial dysfunction
Mitochondrial Zn superoxide dismutase | Prevents mitochondrial dysfunction | KER3637: Inhibition, Mitochondrial complex III leads to Mitochondrial dysfunction

Quantitative considerations:
Quantification was considered based on the methods for quantitative AOPs published in Tebby et al. (2022). Data used to gain quantitative understanding was obtained for a set of four compounds, antimycin A, azoxystrobin, picoxystrobin and pyraclostrobin. Single-concentration data for cIII inhibition (MIE/KE1542) at 30 minutes was collected by digitalising figures from Delp et al. (2019). Multiple concentration data was collected from Biostudies S-TOXR1683 (https://www.ebi.ac.uk/biostudies/eu-toxrisk/studies/S-TOXR1683) for ATP content (KE177) measured at 24 hours in LUHMES cells. Multiple concentration data was collected from Biostudies S-TOXR1203 (https://www.ebi.ac.uk/biostudies/eu-toxrisk/studies/S-TOXR1203) for cell viability and neurite area (KE890) measured at 24 hours in LUHMES cells. Both Biostudies datasets appeared to have been published in Delp et al. (2021).
The readouts that were available displayed decreasing levels of effect downstream the AOP.
CIII inhibition in LUHMES cells by antimycin A, pyraclostrobin, picoxystrobin was measured in single concentration assays; concentration-response modelling of this data requires prior information on the slope, extrapolated from other datasets, which could be obtained for cI inhibition or in HepG2 cells. Endpoints measured in similar assays are preferred since they allow for comparable exposure concentrations, therefore quantification was limited to data obtained in LUHMES cells. No data on mitochondrial respiration or dysfunction in LUHMES cells was available for the identified cIII stressors.
Antimycin A, azoxystrobin, picoxystrobin and pyraclostrobin lack data demonstrating significant effects on KE1542 at concentrations under 50µM in LUHMES cells. If low potency of the cIII inhibitors at the MIE/KE1 is confirmed, this could explain that KE177 and KE890 were only triggered to a small extent in particular for azoxystrobin and picoxystrobin, implying large uncertainty when KE890 was predicted based on KE177. Low potency at KE177 and KE890 could also be explained by the ability of cells to switch from oxidative phosphorylation to glycolysis for energy production in the presence of glucose, compensating for mitochondrial inhibition.
Each KE can be represented by several readouts; reassessment of the qAOP for cI inhibition from Tebby et al. (2022) highlighted the following limitations regarding the choice of endpoints representing the KEs and regarding the KER between the MIE (here cIII inhibition) and the first KE. Although fewer data is available for cIII stressors than for cI stressors, these limitations form the basis of the recommendations for further data collection.
Neuron degeneration may not be adequately represented by neurite area measured in differentiating LUHMES cells during a 24-hour exposure starting a day 2 of differentiation. Repeated exposure over a period longer than 24h in differentiated cells should be investigated to identify potential effects on KE890 and a shorter exposure time of less than 24 hours for KE177.
Antimycin A and pyraclostrobin caused a decrease in neurite area and in cell viability at high concentrations levels, resulting in incomplete concentration response curves in medium containing glucose and high uncertainty regarding potency in terms of EC25 or EC50.
Several measurements of KE 177 are possible: the decrease in ATP production could be an alternative endpoint to the decrease in mitochondrial respiration. Data on the resulting decrease in ATP content was available and was envisioned as a measurement of a downstream key event of mitochondrial respiration. Dose-response data available in the literature had been mostly obtained in assays using glucose as a substrate rather than galactose. More data is needed to quantify the KERs using data obtained in galactose conditions; the PANDORA project (OC/EFSA/PREV/2023/0, Environmental Neurotoxicants – Advancing Understanding on the Impact of Chemical Exposure on Brain Health and Disease, LOT 3) is currently producing such data.
Endpoints measured in the same experimental setup allow for comparisons of effective concentrations along the AOP. Complex III inhibition was measured in permeabilized cells, whereas the other endpoints that were quantitatively assessed were measured in intact cells. Intracellular exposure concentrations are therefore likely different and dependent on toxicokinetics. Chemical agnosticity of the quantitative KER between complex III inhibition and downstream KEs cannot be expected. Since the concentration levels in both assays may not be directly comparable due to differences in toxicokinetics, lack of overlap would not suggest a missing intermediate key event. Measuring OCR in intact cells, which are currently lacking, would help to lower this uncertainty. Without intracellular concentration data, the comparison of effective concentrations in dissimilar assays provides only limited quantitative understanding of the KER.
When exposure concentrations between adjacent KEs are comparable, quantitative AOP modelling would benefit from application of FAIR principles to data. Publication of raw data with metadata that could indicate which data were obtained with identical biological material and experimental conditions would help refine quantitative KERs.
Overall, reassessment of the available data for cIII inhibition considering the preliminary qAOP developed for cI inhibition by Tebby et al. (2022) highlighted several limitations inherent to the data used for qAOPs, in particular comparability of exposure concentrations between the various endpoints, comparability and relevance of timepoints and exposure durations, the necessary overlap in effective concentrations between adjacent endpoints that are measured at comparable exposure concentrations and relevant timepoints, and data reproducibility. Selection of most relevant readouts and accurate characterization of the molecular initiating event for cross-validation are critical when designing in vitro experiments targeted at calibrating qAOPs.

Potential applications:
This project has been sponsored by EFSA (Reference: NP/EFSA/PREV/2024/02). An AOP (AOP 3) informed IATA case study base on mitochondrial complex I inhibitor has been published by EFSA and will be used in the regulatory risk assessment by the Authority.
EFSA has an ongoing project for testing pesticides expected to interact with the mitochondrial electron transport chain using a testing battery covering the KEs included in the expanded AOP3. The proposed AOP will complement the AOP3 (by adding additional MIEs and newly produced empirical data). The additional MIE will converge at the KE mitochondrial dysfunction. There are currently no test guidelines for the assessment of mitochondrial toxicity or, more generally, to test for adult neurotoxicity including degenerative diseases like the parkinsonian syndrome. The implementation of the AOP 3 and the development of an AOP network having mitochondrial dysfunction as anchoring KE is intended to implement the ability of using NAMs to assess for neurotoxicity endpoints, including AO relevant for the parkinsonian syndrome. A testing battery is therefore proposed to describe most of the KEs included in the network, identified MIE and using dopaminergic cells of human derivation for testing intermediate KEs or the in-vitro AO (dopaminergic cell toxicity and loss). Currently, the in vitro AO is expected to act as surrogate of the proposed AO (Parkinsonian motor deficits); though, it is expected that the AOP will be further implemented with inclusion of alternative animal models like the zebrafish for assessing the motor dysfunction consequent to the loss of dopaminergic neurons. The basis of this approach is to use the AOP3 network to define a relevant point-of-departure (PoD) for risk assessment, to convert this PoD by an in vitro-to-in vivo extrapolation (IVIVE) to a threshold dose, and to use this to define acceptable daily intakes (ADI) or similar threshold measures.

References:
Acín-Pérez R, Bayona-Bafaluy MP, Fernández-Silva P, Moreno-Loshuertos R, Pérez-Martos A, Bruno C, Moraes CT, Enríquez JA. Respiratory complex III is required to maintain complex I in mammalian mitochondria. Mol Cell. 2004 Mar 26;13(6):805-15. doi: 10.1016/s1097-2765(04)00124-8.
Altenhöfer S, Witte I, Teiber JF, Wilgenbus P, Pautz A, Li H, Daiber A, Witan H, Clement AM, Förstermann U, Horke S. One enzyme, two functions: PON2 prevents mitochondrial superoxide formation and apoptosis independent from its lactonase activity. J Biol Chem. 2010 Aug 6;285(32):24398-403. doi: 10.1074/jbc.M110.118604. Epub 2010 Jun 8. PMID: 20530481; PMCID: PMC2915675.
Balmaceda, V., Komlódi, T., Szibor, M., Gnaiger, E., Moore, A. L., Fernandez-Vizarra, E., & Viscomi, C. (2024). The striking differences in the bioenergetics of brain and liver mitochondria are enhanced in mitochondrial disease. BBA - Molecular Basis of Disease, 1870, 167033. https://doi.org/10.1016/j.bbadis.2024.167033
Bennekou, S. H., van der Stel, W., Carta, G., Eakins, J., Delp, J., Forsby, A., Kamp, H., Gardner, I., Zdradil, B., Pastor, M., Gomes, J. C., White, A., Steger-Hartmann, T., Danen, E. H. J., Leist, M., Walker, P., Jennings, P., & van de Water, B. (2020).ENV/JM/MONO(2020)23 Case study on the use of integrated approaches to testing and assessment for mitochondrial complex-iii-mediated neurotoxicity of azoxystrobin - read-across to other strobilurins: Series on testing and assessment no. 327. Organisation for Economic Co-operation and Development.
Bernheimer H, Birkmayer W, Hornykiewicz O, Jellinger K, Seitelberger F. Brain dopamine and the syndromes of Parkinson and Huntington. Clinical, morphological and neurochemical correlations. J Neurol Sci. 1973 Dec;20(4):415-55
Bir A, Sen O, Anand S, Khemka VK, Banerjee P, Cappai R, Sahoo A, Chakrabarti S. α-Synuclein-induced mitochondrial dysfunction in isolated preparation and intact cells: implications in the pathogenesis of Parkinson's disease. J Neurochem. 2014 Dec;131(6):868-77. doi: 10.1111/jnc.12966. Epub 2014 Nov 18. PMID: 25319443.
Bottani E, Cerutti R, Harbour ME, Ravaglia S, Dogan SA, Giordano C, Fearnley IM, D'Amati G, Viscomi C, Fernandez-Vizarra E, Zeviani M. TTC19 Plays a Husbandry Role on UQCRFS1 Turnover in the Biogenesis of Mitochondrial Respiratory Complex III. Mol Cell. 2017 Jul 6;67(1):96-105.e4. doi: 10.1016/j.molcel.2017.06.001. Epub 2017 Jun 29. PMID: 28673544.
Burr, S. P., Klimm, F., Glynos, A., Prater, M., Sendon, P., Nash, P., … & Chinnery, P. F. (2023). Cell lineage-specific mitochondrial resilience during mammalian organogenesis. Cell, 186(6), 1212–1229.e21. https://doi.org/10.1016/j.cell.2023.01.034
Calne DB (1970) L-Dopa in the treatment of parkinsonism. Clin Pharmacol Ther 11(6):789–801
Castrioto A, Lozano AM, Poon YY, Lang AE, Fallis M, Moro E. 2011. Ten-year outcome of subthalamic stimulation in Parkinson disease: a blinded evaluation. Arch Neurol. 68(12):1550-6.
Connolly BS, Lang AE. Pharmacological Treatment of Parkinson Disease: A Review. JAMA. 2014;311(16):1670–1683. doi:10.1001/jama.2014.3654
Cotzias, George C., Paul S. Papavasiliou, and Rosemary Gellene. "Modification of Parkinsonism—chronic treatment with L-dopa." New England Journal of Medicine 280.7 (1969): 337-345.
Courtin, T., Tesson, C., Corvol, JC. et al. Lack of evidence for association of UQCRC1 with autosomal dominant Parkinson's disease in Caucasian families . Neurogenetics 22, 365–366 (2021). https://doi.org/10.1007/s10048-021-00647-4
Čunátová K and Fernández-Vizarra E. Pathological variants in nuclear genes causing mitochondrial complex III deficiency: An update. J Inherit Metab Dis. 2024 Nov;47(6):1278-1291. doi: 10.1002/jimd.12751
de Bie, R. M., de Haan, R. J., Nijssen, P. C., Rutgers, A. W. F., Beute, G. N., Bosch, D. A., ... & Speelman, J. D. (1999). Unilateral pallidotomy in Parkinson's disease: a randomised, single-blind, multicentre trial. The Lancet, 354(9191), 1665-1669.
De Coo IF, Renier WO, Ruitenbeek W, Ter Laak HJ, Bakker M, Schägger H, Van Oost BA, Smeets HJ. A 4-base pair deletion in the mitochondrial cytochrome b gene associated with parkinsonism/MELAS overlap syndrome. Ann Neurol. 1999 Jan;45(1):130-3. doi: 10.1002/1531-8249(199901)45:1<130::aid-art21>3.3.co;2-q. PMID: 9894888.
Delp J, Cediel-Ulloa A, Suciu I, Kranaster P, van Vugt-Lussenburg BM, Munic Kos V, van der Stel W, Carta G, Bennekou SH, Jennings P, van de Water B, Forsby A, Leist M. Neurotoxicity and underlying cellular changes of 21 mitochondrial respiratory chain inhibitors. Arch Toxicol. 2021 Feb;95(2):591-615. doi: 10.1007/s00204-020-02970-5. Epub 2021 Jan 29. PMID: 33512557; PMCID: PMC7870626.
Delp J, Funke M, Rudolf F, Cediel A, Bennekou SH, van der Stel W, Carta G, Jennings P, Toma C, Gardner I, van de Water B, Forsby A, Leist M. Development of a neurotoxicity assay that is tuned to detect mitochondrial toxicants. Arch Toxicol. 2019 Jun;93(6):1585-1608. doi: 10.1007/s00204-019-02473-y. Epub 2019 Jun 12. PMID: 31190196.
Deuschl, G., Schade-Brittinger, C., Krack, P., Volkmann, J., Schäfer, H., Bötzel, K., ... & Voges, J. (2006). A randomized trial of deep-brain stimulation for Parkinson's disease. New England Journal of Medicine, 355(9), 896-908.
Devarajan A, Bourquard N, Hama S, Navab M, Grijalva VR, Morvardi S, Clarke CF, Vergnes L, Reue K, Teiber JF, Reddy ST. Paraoxonase 2 deficiency alters mitochondrial function and exacerbates the development of atherosclerosis. Antioxid Redox Signal. 2011 Feb 1;14(3):341-51. doi: 10.1089/ars.2010.3430. Epub 2010 Sep 6. PMID: 20578959; PMCID: PMC3011913.
Dietz GPH, Stockhausen KV, Dietz B et al. (2008) Membrane-permeable Bcl-xL prevents MPTP-induced dopaminergic neuronal loss in the substantia nigra. J Neurochem 104:757-765. Doi:10.1111/j.1471-4159.2007.05028.
EFSA Panel on Plant Protection Products and their residues (PPR); Ockleford C, Adriaanse P, Berny P, Brock T, Duquesne S, Grilli S, Hernandez-Jerez AF, Bennekou SH, Klein M, Kuhl T, Laskowski R, Machera K, Pelkonen O, Pieper S, Smith R, Stemmer M, Sundh I, Teodorovic I, Tiktak A, Topping CJ, Wolterink G, Angeli K, Fritsche E, Hernandez-Jerez AF, Leist M, Mantovani A, Menendez P, Pelkonen O, Price A, Viviani B, Chiusolo A, Ruffo F, Terron A, Bennekou SH. Investigation into experimental toxicological properties of plant protection products having a potential link to Parkinson's disease and childhood leukaemia. EFSA J. 2017 Mar 16;15(3):e04691. doi: 10.2903/j.efsa.2017.4691. PMID: 32625422; PMCID: PMC7233269.
Fasano, A., Romito, L. M., Daniele, A., Piano, C., Zinno, M., Bentivoglio, A. R., & Albanese, A. (2010). Motor and cognitive outcome in patients with Parkinson’s disease 8 years after subthalamic implants. Brain, 133(9), 2664-2676.
Ferrari-Toninelli G, Bonini SA, Cenini G, Maccarinelli G, Grilli M, Uberti D, Memo M. Dopamine receptor agonists for protection and repair in Parkinson's disease. Curr Top Med Chem. 2008;8(12):1089-99. doi: 10.2174/156802608785161402. PMID: 18691134.
F. Fornai, O.M. Schlüter, P. Lenzi, M. Gesi, R. Ruffoli, M. Ferrucci, G. Lazzeri, C.L. Busceti, F. Pontarelli, G. Battaglia, A. Pellegrini, F. Nicoletti, S. Ruggieri, A. Paparelli, & T.C. Südhof, Parkinson-like syndrome induced by continuous MPTP infusion: Convergent roles of the ubiquitin-proteasome system and α-synuclein, Proc. Natl. Acad. Sci. U.S.A. 102 (9) 3413-3418, https://doi.org/10.1073/pnas.0409713102 (2005).
Freed CR, Breeze RE, Rosenberg NL, Schneck SA, Wells TH, Barrett JN, Grafton ST, Huang SC, Eidelberg D, Rottenberg DA. Transplantation of human fetal dopamine cells for Parkinson's disease. Results at 1 year. Arch Neurol. 1990 May;47(5):505-12. doi: 10.1001/archneur.1990.00530050021007. PMID: 2334298.
Fujita KA, Ostaszewski M, Matsuoka Y, Ghosh S, Glaab E, Trefois C, Crespo I, Perumal TM, Jurkowski W, Antony PM, Diederich N, Buttini M, Kodama A, Satagopam VP, Eifes S, Del Sol A, Schneider R, Kitano H, Balling R. 2014. Integrating pathways of Parkinson's disease in a molecular interaction map. Mol Neurobiol.49(1):88-102.
Gandhi S, Wood-Kaczmar A, Yao Z, et al. PINK1-associated Parkinson’s disease is caused by neuronal vulnerability to calcium-induced cell death. Molecular Cell. 2009;33:627–638.
Georgakopoulos ND, Wells G, Campanella M. The pharmacological regulation of cellular mitophagy. Nat Chem Biol. 2017 Jan 19;13(2):136-146. doi: 10.1038/nchembio.2287.
Gusdon, A. M., Zhu, J., Van Houten, B., & Chu, C. T. (2015). Respiration and substrate transport rates as well as reactive oxygen species production distinguish mitochondria from brain and liver. BMC Biochemistry, 16(1), 1–10. https://doi.org/10.1186/s12858-015-0051-8
Henderson BT, Clough CG, Hughes RC, Hitchcock ER, Kenny BG. Implantation of human fetal ventral mesencephalon to the right caudate nucleus in advanced Parkinson's disease. Arch Neurol. 1991 Aug;48(8):822-7. doi: 10.1001/archneur.1991.00530200062020. PMID: 1898256.
Huang LS, Cobessi D, Tung EY, Berry EA. Binding of the respiratory chain inhibitor antimycin to the mitochondrial bc1 complex: a new crystal structure reveals an altered intramolecular hydrogen-bonding pattern. J Mol Biol. 2005 Aug 19;351(3):573-97. doi: 10.1016/j.jmb.2005.05.053. PMID: 16024040; PMCID: PMC1482829.
Jing, X., Liu, Z., Li, W. et al. Protein-truncating variants in UQCRC1 are associated with Parkinson’s disease: evidence from half-million people. npj Parkinsons Dis. 11, 120 (2025). https://doi.org/10.1038/s41531-025-00987-0
Keeney PM,Xie J,Capaldi RA,Bennett JP Jr. (2006) Parkinson's disease brain mitochondrial complex I has oxidatively damaged subunits and is functionally impaired and misassembled. J Neurosci. 10;26(19):5256-64.
Kelly PJ, Ahlskog JE, Goerss SJ, Daube JR, Duffy JR, Kall BA. Computer-assisted stereotactic ventralis lateralis thalamotomy with microelectrode recording control in patients with Parkinson's disease. Mayo Clin Proc. 1987 Aug;62(8):655-64. doi: 10.1016/s0025-6196(12)65215-x. PMID: 2439850.
Kilbride SM, Telford JE, Davey GP. Complex I Controls Mitochondrial and Plasma Membrane Potentials in Nerve Terminals. Neurochem Res. 2021 Jan;46(1):100-107. doi: 10.1007/s11064-020-02990-8. Epub 2020 Mar 4. PMID: 32130629.
Koller WC (1992) When does Parkinson's disease begin? Neurology. 42(4 Suppl 4):27-31 Koopman W, Hink M, Verkaart S, Visch H, Smeitink J, Willems P. 2007. Partial complex I inhibition decreases mitochondrial motility and increases matrix protein diffusion as revealed by fluorescence correlation spectroscopy. Biochimica et Biophysica Acta 1767:940-947.
Koopman W, Willems P (2012) Monogenic mitochondrial disorders. New Engl J Med. 22;366(12):1132-41. doi: 10.1056/NEJMra1012478.
Lang, Anthony E., and Andres M. Lozano. "Parkinson's disease." New England Journal of Medicine 339.16 (1998): 1130-1143.
Lesner, N. P., Wang, X., Chen, Z., Frank, A., Menezes, C. J., House, S. D., … & Mishra, P. (2022). Differential requirements for mitochondrial electron transport chain components in the adult murine liver. eLife, 11, e80919. https://doi.org/10.7554/eLife.80919
Liao TW, Chao CY, Wu YR. UQCRC1 variants in early-onset and familial Parkinson's disease in a Taiwanese cohort. Front Neurol. 2022 Dec 9;13:1090406. doi: 10.3389/fneur.2022.1090406. PMID: 36570444; PMCID: PMC9780373.
Lin CH, Tsai PI, Lin HY, Hattori N, Funayama M, Jeon B, Sato K, Abe K, Mukai Y, Takahashi Y, Li Y, Nishioka K, Yoshino H, Daida K, Chen ML, Cheng J, Huang CY, Tzeng SR, Wu YS, Lai HJ, Tsai HH, Yen RF, Lee NC, Lo WC, Hung YC, Chan CC, Ke YC, Chao CC, Hsieh ST, Farrer M, Wu RM. Mitochondrial UQCRC1 mutations cause autosomal dominant parkinsonism with polyneuropathy. Brain. 2020 Dec 5;143(11):3352-3373. doi: 10.1093/brain/awaa279. PMID: 33141179; PMCID: PMC7719032.
Lin ZH, Zheng R, Ruan Y, Gao T, Jin CY, Xue NJ, Dong JX, Yan YP, Tian J, Pu JL, Zhang BR. The lack of association between ubiquinol-cytochrome c reductase core protein I (UQCRC1) variants and Parkinson's disease in an eastern Chinese population. CNS Neurosci Ther. 2020 Sep;26(9):990-992. doi: 10.1111/cns.13436. Epub 2020 b Jul 14. PMID: 32666668; PMCID: PMC7415203.
Liu, Y., Li, W., Tan, C., Liu, X., Wang, X., Gui, Y., ... & Chen, L. (2014). Meta-analysis comparing deep brain stimulation of the globus pallidus and subthalamic nucleus to treat advanced Parkinson disease: a review. Journal of Neurosurgery, 121(3), 709-718.
López-Lozano JJ, Bravo G, Abascal J. Grafting of perfused adrenal medullary tissue into the caudate nucleus of patients with Parkinson's disease. Clinica Puerta de Hierro Neural Transplantation Group. J Neurosurg. 1991 Aug;75(2):234-43. doi: 10.3171/jns.1991.75.2.0234. PMID: 2072160.
Marroquin LD, Hynes J, Dykens JA, Jamieson JD, Will Y. Circumventing the Crabtree effect: replacing media glucose with galactose increases susceptibility of HepG2 cells to mitochondrial toxicants. Toxicol Sci. 2007 Jun;97(2):539-47. doi: 10.1093/toxsci/kfm052. Epub 2007 Mar 14. PMID: 17361016.
Matsumoto, K., Asano, T., Baba, T., Miyamoto, T., & Ohmoto, T. (1976). Long-term follow-up results of bilateral thalamotomy for parkinsonism. Stereotactic and Functional Neurosurgery, 39(3-4), 257-260.
Moldovan, A. S., Groiss, S. J., Elben, S., Südmeyer, M., Schnitzler, A., & Wojtecki, L. (2015). The treatment of Parkinson's disease with deep brain stimulation: current issues. Neural regeneration research, 10(7), 1018-1022.
Narabayashi H, Kondo T, Nagatsu T, Hayashi A, Suzuki T. DL-threo-3,4-dihydroxyphenylserine for freezing symptom in parkinsonism. Adv Neurol. 1984;40:497-502. PMID: 6421112.
Ni, L., Guan, Xl., Chen, Ff. et al. S-methyl-L-cysteine Protects against Antimycin A-induced Mitochondrial Dysfunction in Neural Cells via Mimicking Endogenous Methionine-centered Redox Cycle. CURR MED SCI 40, 422–433 (2020). https://doi.org/10.1007/s11596-020-2196-y
NP/EFSA/PREV/2024/02 - Development of an AOP network for parkinsonian motor symptoms - https://www.efsa.europa.eu/en/call/npefsaprev202402-development-aop-network-parkinsonian-motor-symptoms
Ntzani EE, Chondrogiorgi M, Ntritsos G, Evangelou E, Tzoulaki I, 2013. Literature review on epidemiological studies linking exposure to pesticides and health effects. EFSA Supporting Publication 2013; 10(10):EN-497, 159 pp. doi:10.2903/sp.efsa.2013.EN-497
Offen D, Ziv I, Sternin H, Melamed E, Hochman A. Prevention of dopamine-induced cell death by thiol antioxidants: possible implications for treatment of Parkinson's disease. Exp Neurol. 1996 Sep;141(1):32-9. doi: 10.1006/exnr.1996.0136. PMID: 8797665.
Parker WD Jr, Boyson SJ, Parks JK. 1989. Abnormalities of the electron transport chain in idiopathic Parkinson's disease. Ann Neurol.26(6):719-23.
M. Peschanski, G. Defer, J. P. N'Guyen, F. Ricolfi, J. C. Monfort, P. Remy, C. Geny, Y. Samson, P. Hantraye, R. Jeny, A. Gaston, Y. Kéravel, J. D. Degos, P. Cesaro, Bilateral motor improvement and alteration of L-dopa effect in two patients with Parkinson's disease following intrastriatal transplantation of foetal ventral mesencephalon, Brain, Volume 117, Issue 3, June 1994, Pages 487–499,
Rana M, de Coo I, Diaz F, Smeets H, Moraes CT. An out-of-frame cytochrome b gene deletion from a patient with parkinsonism is associated with impaired complex III assembly and an increase in free radical production. Ann Neurol. 2000 Nov;48(5):774-81. PMID: 11079541.
Rossignol, R., Malgat, M., Mazat, J. P., & Letellier, T. (1999). Threshold effect and tissue specificity. Implication for mitochondrial cytopathies. Journal of Biological Chemistry, 274(47), 33426–33432. https://doi.org/10.1074/jbc.274.47.33426
Rossignol, R., Letellier, T., Malgat, M., Rocher, C., & Mazat, J. P. (2000). Tissue variation in the control of oxidative phosphorylation: implication for mitochondrial diseases. Biochemical Journal, 347(Pt 1), 45–53. https://doi.org/10.1042/bj3470045
Rugolo M, Zanna C, Ghelli AM. Organization of the Respiratory Supercomplexes in Cells with Defective Complex III: Structural Features and Metabolic Consequences, Life 2021 Apr 17;11(4):351. doi: 10.3390/life11040351.
Scott, R., Gregory, R., Hines, N., Carroll, C., Hyman, N., Papanasstasiou, V., ... & Aziz, T. (1998). Neuropsychological, neurological and functional outcome following pallidotomy for Parkinson's disease. A consecutive series of eight simultaneous bilateral and twelve unilateral procedures. Brain: a journal of neurology, 121(4), 659-675.
Senkevich K, Bandres-Ciga S, Gan-Or Z, Krohn L; International Parkinson's Disease Genomics Consortium (IPDGC). Lack of evidence for association of UQCRC1 with Parkinson's disease in Europeans. Neurobiol Aging. 2021 May;101:297.e1-297.e4. doi: 10.1016/j.neurobiolaging.2020.10.030. Epub 2020 Nov 2. PMID: 33248804; PMCID: PMC8938960.
Silva MA, Mattern C, Häcker R, Tomaz C, Huston JP, Schwarting RK. 1997. Increased neostriatal dopamine activity after intraperitoneal or intranasal administration of L-DOPA: on the role of benserazide pretreatment. Synapse. 27(4):294-302.
Spencer DD, Robbins RJ, Naftolin F, Marek KL, Vollmer T, Leranth C, Roth RH, Price LH, Gjedde A, Bunney BS, et al. Unilateral transplantation of human fetal mesencephalic tissue into the caudate nucleus of patients with Parkinson's disease. N Engl J Med. 1992 Nov 26;327(22):1541-8. doi: 10.1056/NEJM199211263272201. PMID: 1435880.
Sulzer D, Surmeier DJ. 2013. Neuronal vulnerability, pathogenesis, and Parkinson’s disease. Movement Disorders. 28 (6) 715-24.
Surmeier DJ1, Guzman JN, Sanchez-Padilla J, Goldberg JA. 2010. What causes the death of dopaminergic neurons in Parkinson's disease? Prog Brain Res. 2010;183:59-77. doi: 10.1016/S0079-6123(10)83004
Swerdlow RH, Parks JK, Miller SW, Tuttle JB, Trimmer PA, Sheehan JP, Bennett JP Jr, Davis RE, Parker WD Jr (1996) Origin and functional consequences of the complex I defect in Parkinson's disease. Ann Neurol. 40(4):663-71.
Swiss R, Will Y. Assessment of mitochondrial toxicity in HepG2 cells cultured in high-glucose- or galactose-containing media. Current Protocols in Toxicology. 2011 Aug;Chapter 2:Unit2.20. DOI: 10.1002/0471140856.tx0220s49. PMID: 21818751.
Szibor, M., Gainutdinov, T., Fernandez-Vizarra, E., Dufour, E., Gizatullina, Z., Debska-Vielhaber, G., … & Moore, A. L. (2020). Bioenergetic consequences from xenotopic expression of a tunicate AOX in mouse mitochondria: switch from RET and ROS to FET. Biochimica et Biophysica Acta (BBA) - Bioenergetics, 1861(1), 148137. https://doi.org/10.1016/j.bbabio.2020.148137
Uitti, R. J., et al. "Amantadine treatment is an independent predictor of improved survival in Parkinson's disease." Neurology 46.6 (1996): 1551-1556.
Tebby C, Gao W, Delp J, Carta G, van der Stel W, Leist M, Jennings P, van de Water B, Bois FY. A quantitative AOP of mitochondrial toxicity based on data from three cell lines. Toxicol In Vitro. 2022 Jun;81:105345. doi: 10.1016/j.tiv.2022.105345. Epub 2022 Mar 10. PMID: 35278637.
Uitti, R. J., Wharen Jr, R. E., Turk, M. F., Lucas, J. A., Finton, M. J., Graff-Radford, N. R., ... & Atkinson, E. J. (1997). Unilateral pallidotomy for Parkinson's disease: comparison of outcome in younger versus elderly patients. Neurology, 49(4), 1072-1077.
van der Stel W, Carta G, Eakins J, Darici S, Delp J, Forsby A, Bennekou SH, Gardner I, Leist M, Danen EHJ, Walker P, van de Water B, Jennings P. Correction to: Multiparametric assessment of mitochondrial respiratory inhibition in HepG2 and RPTEC/TERT1 cells using a panel of mitochondrial targeting agrochemicals. Arch Toxicol. 2020 Aug;94(8):2731-2732. doi: 10.1007/s00204-020-02849-5. Erratum for: Arch Toxicol. 2020 Aug;94(8):2707-2729. doi: 10.1007/s00204-020-02792-5. PMID: 32720191; PMCID: PMC7645484.
Van der Stel W, Carta G, Eakins J, Delp J, Suciu I, Forsby A, Cediel-Ulloa A, Attoff K, Troger F, Kamp H, Gardner I, Zdrazil B, Moné MJ, Ecker GF, Pastor M, Gómez-Tamayo JC, White A, Danen EHJ, Leist M, Walker P, Jennings P, Hougaard Bennekou S, Van de Water B. New approach methods (NAMs) supporting read-across: Two neurotoxicity AOP-based IATA case studies. ALTEX. 2021;38(4):615-635. doi: 10.14573/altex.2103051. Epub 2021 Jun 10. PMID: 34114044.
van der Stel W, Yang H, Vrijenhoek NG, Schimming JP, Callegaro G, Carta G, Darici S, Delp J, Forsby A, White A, le Dévédec S, Leist M, Jennings P, Beltman JB, van de Water B, Danen EHJ. Mapping the cellular response to electron transport chain inhibitors reveals selective signaling networks triggered by mitochondrial perturbation. Arch Toxicol. 2022 Jan;96(1):259-285. doi: 10.1007/s00204-021-03160-7. Epub 2021 Oct 13. PMID: 34642769; PMCID: PMC8748354.
Walter, Benjamin L., and Jerrold L. Vitek. "Surgical treatment for Parkinson's disease." The Lancet Neurology 3.12 (2004): 719-728.
Wang S, Zheng X, Ou R, Wei Q, Lin J, Yang T, Xiao Y, Jiang Q, Li C, Shang H. Rare variant analysis of UQCRC1 in Chinese patients with early-onset Parkinson's disease. Neurobiol Aging. 2024 Feb;134:40-42. doi: 10.1016/j.neurobiolaging.2023.09.004. Epub 2023 Sep 20. PMID: 37984314.
Widner H, Tetrud J, Rehncrona S, Snow B, Brundin P, Gustavii B, Björklund A, Lindvall O, Langston JW. Bilateral fetal mesencephalic grafting in two patients with parkinsonism induced by 1-methyl-4-phenyl-1,2,3,6-tetrahydropyridine (MPTP). N Engl J Med. 1992 Nov 26;327(22):1556-63. doi: 10.1056/NEJM199211263272203. PMID: 1435882.
Zhao YW, Pan HX, Wang CY, Zeng Q, Wang Y, Fang ZH, Huang J, Li X, Wang X, Zhang X, Liu ZH, Sun QY, Xu Q, Lei LF, Yan XX, Shen L, Jiang H, Tan JQ, Li JC, Tang BS, Zhang HN, Guo JF. UQCRC1 variants in Parkinson's disease: a large cohort study in Chinese mainland population. Brain. 2021 Jul 28;144(6):e54. doi: 10.1093/brain/awab137. Erratum in: Brain. 2021 Oct 22;144(9):e78. doi: 10.1093/brain/awab228. PMID: 33779694.
Zhou C, Huang Y, Przedborski S. Oxidative stress in Parkinson's disease: a mechanism of pathogenic and therapeutic significance. Ann N Y Acad Sci. 2008 Dec;1147:93-104. doi: 10.1196/annals.1427.023. PMID: 19076434; PMCID: PMC2745097.
Search strings
Each strategy followed this structure: Stressor AND Parkinson
Parkinson’s Disease
PubMed | ("Parkinsonian Disorders"[MeSH Terms:noexp] OR "Parkinson Disease"[MeSH Terms] OR "Lewy Body Disease"[MeSH Terms] OR "lewy bodies/pathology"[MeSH Terms] OR "Synucleinopathies"[MeSH Terms:noexp] OR "Tremor"[MeSH Terms]) OR (Parkinson* [Title/Abstract] OR paralys*-agitans[Title/Abstract] OR Shaking-pals*[Title/Abstract] OR Synuclein*-Patholog*[Title/Abstract] OR synucleinopathol*[Title/Abstract] OR synuclein*-linked-disease*[Title/Abstract] OR synuclein*-linked-neurodegenerat*[Title/Abstract] OR synuclein*-linked-neuro-degenerat*[Title/Abstract] OR synuclein-linked*-oligodendrogliopath*[Title/Abstract] OR TREMOR*[Title/Abstract] OR QUIVER*[TITLE/ABSTRACT] OR ((LEWY*[tiab]) AND (DEMENT*[Title/Abstract] OR DISEASE*[Title/Abstract] OR PATHOL*[TIAB] OR DISORDER*[tiab])))
EMBASE | ('parkinsonism'/exp OR 'Parkinson disease'/de OR 'synucleinopathy'/de OR 'tremor'/exp OR 'diffuse Lewy body disease'/exp OR 'Lewy body'/exp) OR (Parkinson*:ti,ab,kw OR paralys*-agitans:ti,ab,kw OR Shaking-pals*:ti,ab,kw OR Synuclein*-Patholog*:ti,ab,kw OR synucleinopathol*:ti,ab,kw OR synuclein*-linked-disease*:ti,ab,kw OR synuclein*-linked-neurodegenerat*:ti,ab,kw OR synuclein*-linked-neuro-degenerat*:ti,ab,kw OR synuclein-linked*-oligodendrogliopath*:ti,ab,kw OR TREMOR*:ti,ab,kw OR QUIVER*:ti,ab,kw OR ((LEWY*:ti,ab,kw) AND (DEMENT*:ti,ab,kw OR DISEASE*:ti,ab,kw OR PATHOL*:ti,ab,kw OR DISORDER*:ti,ab,kw)))
Scopus | ( ( ( TITLE-ABS-KEY ( lewy* AND ( dement* OR disease* OR pathol* OR disorder* ) ) ) OR ( TITLE-ABS-KEY ( parkinson* OR paralys*-agitans OR shaking-pals* OR synuclein*-patholog* OR synucleinopathol* OR synuclein*-linked-disease* OR synuclein*-linked-neurodegenerat* OR synuclein*-linked-neuro-degenerat* OR synuclein-linked*-oligodendrogliopath* OR tremor* OR quiver* ) ) ) )
Web of Science | TS=((Parkinson* OR paralys*-agitans OR Shaking-pals* OR Synuclein*-Patholog* OR synucleinopathol* OR synuclein*-linked-disease* OR synuclein*-linked-neurodegenerat* OR synuclein*-linked-neuro-degenerat* OR synuclein-linked*-oligodendrogliopath* OR TREMOR* OR QUIVER*) OR (LEWY* AND (DEMENT* OR DISEASE* OR PATHOL* OR DISORDER*)) and Preprint Citation Index (Exclude – Database))
Stressors
Antimycin
PubMed | ("Antimycin A"[Mesh] OR AntimyciN*[TIAB])
EMBASE | ('antimycin A1'/exp OR AntimyciN*:ti,ab,kw)
Scopus | ( TITLE-ABS-KEY ( Antimycin-A OR Antimycin* ) )
Web of Science | TS=(Antimycin-A OR Antimycin*)
Picoxystrobin
PubMed | ((Picoxystrobin*[Title/Abstract]) OR ("picoxystrobin" [Supplementary Concept]))
EMBASE | (picoxystrobin*:ti,ab,kw OR 'picoxystrobin'/exp)
Scopus | TITLE-ABS-KEY ( picoxystrobin* )
Web of Science | PICOXYSTROBIN*
Pyrachlostrobin
PubMed | ("pyrachlostrobin"[Supplementary Concept] OR "F-500"[Title/Abstract] OR "pyrachlostrobin*"[Title/Abstract] OR PYRACLOSTROBIN*[TIAB] OR PIRACLOSTROBIN*[TIAB] OR PIRACHLOSTROBIN*[TIAB])
EMBASE | ('pyrachlostrobin':ti,ab,kw OR 'f 500':ti,ab,kw OR 'bas 500f':ti,ab,kw OR pyrachlostrobin*:ti,ab,kw OR pyraclostrobin*:ti,ab,kw OR piraclostrobin*:ti,ab,kw OR pirachlostrobin*:ti,ab,kw OR 'pyrachlostrobin'/exp)
Scopus | ( TITLE-ABS-KEY ( pyrachlostrobin* OR pirachlostrobin* OR PYRACLOSTROBIN* OR PiRACLOSTROBIN* OR f-500 OR "bas 500f" ) )
Web of Science | (TS=(pyrachlostrobin* OR pirachlostrobin* OR PYRACLOSTROBIN* OR PiRACLOSTROBIN* OR f-500 OR "bas 500f")